A biotransformation pathway from the EAWAG-BBD package
Nitrilotriacetate (NTA) is an aminotricarboxylic acid which generally binds bivalent metal ions in a ratio of 1:1. As an important industrial chelating agent, NTA has been widely used for various radionuclide processing and decontamination procedures, such as textile, paper and pulp processing and water treatment. The extensive use of NTA has led to considerable concern about the potential of NTA to resolubilize and mobilize heavy metals from sediments and activated sludge, which would result in a contamination of drinking water with metal-NTA complexes. Fortunately, NTA is relatively easy to degrade. Many microorganisms, either in aerobic environments or under anaerobic or severely oxygen-limited conditions, can use NTA as sole source of carbon, nitrogen and energy. NTA biodegradation is initialized by nitrilotriacetate monooxygenase (aerobic) ([http://www.ncbi.nlm.nih.gov/pubmed/9023192|Xu et al., 1997]) or nitrilotriacetate dehydrogenase (anaerobic) ([http://www.ncbi.nlm.nih.gov/pubmed/8250558|Jenal-Wanner and Egli, 1993]), both of which hydroxylate NTA at an alpha-carbon atom and spontaneously form iminodiacetate (IDA) and glyoxylate. The nitrilotriacetate monooxygenase activity requires two component proteins, component A and B. Component A is an NTA monooxygenase which uses FMNH2 and O2 to oxidize NTA; component B is an NADH:FMN oxidoreductase that provides FMNH2 for NTA oxidization by using NADH to reduce FMN to FMNH2. In the follwing step, IDA is further converted to glycine and glyoxylate by iminodiacetate dehydrogenase.

Pathway: Nitrilotriacetate (an/aerobic) (enviPath, EAWAG-BBD).